Reaction: 2 D-glucose = D-cellobiose
Not balanced or not checked.
Compounds:
- D-glucose (MNXM1364061; chebi:4167), C6H12O6, charge 0, SMILES OC[C@H]1OC(O)[C@H](O)[C@@H](O)[C@@H]1O
- D-cellobiose (MNXM726888; chebi:17057), C12H22O11, charge 0, SMILES OC[C@H]1O[C@@H](O[C@H]2[C@H](O)[C@@H](O)C(O)O[C@@H]2CO)[C@H](O)[C@@H](O)[C@@H]1O

The same reaction in each source database:
- BiGG: 2 D-Glucose = Cellobiose

Names: Cellobiose hydrolase; beta-glucosidase; glucan 1,4-beta-glucosidase
EC numbers: 3.2.1.21 (beta-glucosidase); 3.2.1.74 (glucan 1,4-beta-glucosidase)
Source identifiers: BiGG CLBH
MetaNetX MNXR151541
